Organism: Homo sapiens
Modification: phosphorylation

Substrates and sites (the sources may list a subunit or partner of the modifying enzyme):
- H2AX: Tyr143 [Reactome, SIGNOR; PMID 20965415]

Enzyme: EYA3
Protein name: Protein phosphatase EYA3